urea degradation I

Organism: Saccharomyces cerevisiae S288C
Source: YeastPathways SGD 22.5

Reaction steps:
1. CO2 + H2O + urea + ATP => 2 H+ + ADP + phosphate + urea-1-carboxylate (EC 6.3.4.6; UREA-CARBOXYLASE-RXN)
   enzyme: urea carboxylase, encoded by DUR1,2 (YBR208C); cofactors: biotin; activated by Mg2+ (allosteric); evidence: experimental, PMID 5495729
2. 3 H+ + H2O + urea-1-carboxylate => 2 ammonium + 2 CO2 (EC 3.5.1.54; ALLOPHANATE-HYDROLASE-RXN)
   enzyme: allophanate hydrolase, encoded by DUR1,2 (YBR208C); activated by Mg2+ (allosteric); evidence: experimental, PMID 5495729

Genes (1): DUR12

Identifier: PWY-5703
Pathway class: Urea Degradation
Part of: superpathway of allantoin degradation in yeast
